EC 2.7.7.53, ATP adenylyltransferase (SABIO-RK enzyme)
Other names: ADP:ATP adenylyltransferase; bis(5'-nucleosyl)-tetraphosphate phosphorylase (NDP-forming); diadenosinetetraphosphate alphabeta-phosphorylase; adenine triphosphate adenylyltransferase; diadenosine 5',5'"-P1,P4-tetraphosphate alphabeta-phosphorylase (ADP-forming); dinucleoside oligophosphate alphabeta-phosphorylase
Class: Transferases > Transferring phosphorous-containing groups > Nucleotidyltransferases

Reactions measured:
- ATP + ADP <-> Phosphate + P1,P4-Bis(5'-adenosyl) tetraphosphate
- ATP + Adenylylsulfate <-> P1,P4-Bis(5'-adenosyl) tetraphosphate + Sulfate